Organism: Pseudomonas putida (strain W619)

Member: Phosphatidylglycerol--prolipoprotein diacylglyceryl transferase, gene lgt (PputW619_0323), UniProt B1J2P4, EC 2.5.1.145
  L-cysteinyl-[prolipoprotein] + a 1,2-diacyl-sn-glycero-3-phospho-(1'-sn-glycerol) = an S-1,2-diacyl-sn-glyceryl-L-cysteinyl-[prolipoprotein] + sn-glycerol 1-phosphate + H(+) [RHEA:56712]
  Location: Cell inner membrane; Multi-pass membrane protein
  Evidence for the pathway: by sequence model

Pathway: lipoprotein biosynthesis (diacylglyceryl transfer) (protein modification) in Pseudomonas putida (strain W619).
